EC 4.2.3.118, 2-methylisoborneol synthase (SABIO-RK enzyme)
Class: Lyases > Carbon-oxygen lyases > Acting on phosphates

Reactions measured:
- H2O + Geranyl diphosphate <-> Diphosphate + Cyclic monoterpene
- H2O + (E)-2-Methylgeranyl diphosphate <-> Diphosphate + 2-Methylisoborneol